Central Role of the PPARγ Gene Network in Coordinating Beef Cattle Intramuscular Adipogenesis in Response to Weaning Age and Nutrition.
Central Role of the PPARγ Gene Network in Coordinating Beef Cattle Intramuscular Adipogenesis in Response to Weaning Age and Nutrition. Sonia J. Moisá, et al. Gene Regul Syst Bio. 2014;8:17-32. PMC3894150, Figure 1

Currently-known relationships among genes analyzed based on manually-curated examination of the published literature within the Ingenuity Pathway Analysis (www.ingenuity.com) knowledge base.Notes: Genes are grouped by the predominant process they play in lipid metabolism. Different shapes denote the type of protein encoded by the specific genes, including enzymes, ligand-dependent nuclear receptors, transmembrane receptors, transcription regulators, and transporters. From Ingenuity Pathway Analysis.

Possible Homo sapiens genes, matched automatically to the figure's text: SLC2A4, SCD, FASN, ADIPOR2, CD36, DGAT2, ADIPOQ, LEPR, PCK1, ELOVL6, FABP4, ACLY, PNPLA2, LEP, BMP2, SMAD1, ZNF423, NCOR1, MLXIPL, PPARG, HEY1, WNT10B, CEBPB, CEBPD, CEBPA, NCOR2, NR2F2, INSIG1, THRSP, SREBF1, DLK1, MID1IP1
